Protein–protein interaction network between gene products with high-impact variants contained in the top enriched pathways and those presenting differentially methylated sites in CLZ-treated patients
Integrative Genomic–Epigenomic Analysis of Clozapine-Treated Patients with Refractory Psychosis. Yerye Gibrán Mayén-Lobo, et al. Pharmaceuticals (Basel). 2021 Feb;14(2):118. PMC7913835, F3

Protein–protein interaction network between gene products with high-impact variants contained in the top enriched pathways and those presenting differentially methylated sites in CLZ-treated patients. Proteins are grouped by colors according to the pathway they are involved in (e.g., proteins in red: circadian entrainment; blue: insulin secretion; yellow: thyroid hormone signaling pathway; green: GABAergic synapse). Clusters are based on STRING analysis. The center of the figure highlights the close interactions between nodes.

Text mining of the figure suggests these Homo sapiens genes: CACNA1I, KCNJ3, PCLO, RYR3, RYR2, ABCC8, KCNMA1, KCNN3, KCNN2, PRKG1, KCNJ6, ADCY10, ITPR3, TBC1D4, AKT3, GNAS, ADCY9, SLC12A5, PLCG1, PRKCB, GABRA4, ADCY2, PRKCA, TP53, GRIA4, GABRA6, GABRR3, GABRG3, THRB, DLGAP2, RXRA, RXRG, ITGB3, LRP8, NCOA2, APOB, MED24
